teflubenzuron
Bombus terrestris, Comparative Toxicogenomics Database, MeSH C052595

Effects on cell and tissue processes:
- teflubenzuron results in increased negative regulation of brood size (PMID 16786494)
